Participants:
- a ganglioside GD1a [α-N-acetylneuraminosyl-(2→3)-β-D-galactosyl-(1→3)-N-acetyl-β-D-galactosaminyl-(1→4)-[α-N-acetylneuraminosyl-(2→3)]-β-D-galactosyl-(1→4)-β-D-glucosyl-(1↔1')-ceramide(2−)]: CHEBI:82637; formula C52H82N4O39R2, charge -2; SMILES *C(=O)N[C@@H](CO[C@@H]1O[C@H](CO)[C@@H](O[C@@H]2O[C@H](CO)[C@H](O[C@@H]3O[C@H](CO)[C@H](O)[C@H](O[C@@H]4O[C@H](CO)[C@H](O)[C@H](O[C@]5(C(=O)[O-])C[C@H](O)[C@@H](NC(C)=O)[C@H]([C@H](O)[C@H](O)CO)O5)[C@H]4O)[C@H]3NC(C)=O)[C@H](O[C@]3(C(=O)[O-])C[C@H](O)[C@@H](NC(C)=O)[C@H]([C@H](O)[C@H](O)CO)O3)[C@H]2O)[C@H](O)[C@H]1O)[C@@H](*)O
- UDP-N-acetyl-alpha-D-galactosamine [UDP-N-acetyl-α-D-galactosamine(2−)]: CHEBI:67138; formula C17H25N3O17P2, charge -2; SMILES CC(=O)N[C@H]1[C@@H](OP(=O)([O-])OP(=O)([O-])OC[C@H]2O[C@@H](n3ccc(=O)[nH]c3=O)[C@H](O)[C@@H]2O)O[C@H](CO)[C@H](O)[C@@H]1O
- a ganglioside GalNAc-GD1a [N-acetyl-β-D-galactosaminyl-(1→4)-[α-N-acetylneuraminosyl-(2→3)]-β-D-galactosyl-(1→3)-N-acetyl-β-D-galactosaminyl-(1→4)-[α-N-acetylneuraminosyl-(2→3)]-β-D-galactosyl-(1→4)-β-D-glucosyl-(1↔1')-ceramide(2−)]: CHEBI:82945; formula C60H95N5O44R2, charge -2; SMILES *C(=O)N[C@@H](CO[C@@H]1O[C@H](CO)[C@@H](O[C@@H]2O[C@H](CO)[C@H](O[C@@H]3O[C@H](CO)[C@H](O)[C@H](O[C@@H]4O[C@H](CO)[C@H](O[C@@H]5O[C@H](CO)[C@H](O)[C@H](O)[C@H]5NC(C)=O)[C@H](O[C@]5(C(=O)[O-])C[C@H](O)[C@@H](NC(C)=O)[C@H]([C@H](O)[C@H](O)CO)O5)[C@H]4O)[C@H]3NC(C)=O)[C@H](O[C@]3(C(=O)[O-])C[C@H](O)[C@@H](NC(C)=O)[C@H]([C@H](O)[C@H](O)CO)O3)[C@H]2O)[C@H](O)[C@H]1O)[C@@H](*)O
- UDP [UDP(3−)]: CHEBI:58223; formula C9H11N2O12P2, charge -3; SMILES O=c1ccn([C@@H]2O[C@H](COP(=O)([O-])OP(=O)([O-])[O-])[C@@H](O)[C@H]2O)c(=O)[nH]1
- H(+) [hydron]: CHEBI:15378; formula H, charge 1; SMILES [H+]
Reaction SMILES (left to right): *C(=O)N[C@@H](CO[C@@H]1O[C@H](CO)[C@@H](O[C@@H]2O[C@H](CO)[C@H](O[C@@H]3O[C@H](CO)[C@H](O)[C@H](O[C@@H]4O[C@H](CO)[C@H](O)[C@H](O[C@]5(C(=O)[O-])C[C@H](O)[C@@H](NC(C)=O)[C@]([H])([C@H](O)[C@H](O)CO)O5)[C@H]4O)[C@H]3NC(C)=O)[C@H](O[C@]3(C(=O)[O-])C[C@H](O)[C@@H](NC(C)=O)[C@]([H])([C@H](O)[C@H](O)CO)O3)[C@H]2O)[C@H](O)[C@H]1O)[C@@H](*)O.CC(=O)N[C@H]1[C@@H](OP(=O)([O-])OP(=O)([O-])OC[C@H]2O[C@@H](N3C=CC(=O)NC3=O)[C@H](O)[C@@H]2O)O[C@H](CO)[C@H](O)[C@@H]1O>>*C(=O)N[C@@H](CO[C@@H]1O[C@H](CO)[C@@H](O[C@@H]2O[C@H](CO)[C@H](O[C@@H]3O[C@H](CO)[C@H](O)[C@H](O[C@@H]4O[C@H](CO)[C@H](O[C@@H]5O[C@H](CO)[C@H](O)[C@H](O)[C@H]5NC(C)=O)[C@H](O[C@]5(C(=O)[O-])C[C@H](O)[C@@H](NC(C)=O)[C@]([H])([C@H](O)[C@H](O)CO)O5)[C@H]4O)[C@H]3NC(C)=O)[C@H](O[C@]3(C(=O)[O-])C[C@H](O)[C@@H](NC(C)=O)[C@]([H])([C@H](O)[C@H](O)CO)O3)[C@H]2O)[C@H](O)[C@H]1O)[C@@H](*)O.O=C1C=CN([C@@H]2O[C@H](COP(=O)([O-])OP(=O)([O-])[O-])[C@@H](O)[C@H]2O)C(=O)N1.[H+]
Status: approved, chemically balanced.

Enzymes curated in Swiss-Prot (3 proteins, 3 organisms):
- Rattus norvegicus (Rat): B4galnt1, Beta-1,4 N-acetylgalactosaminyltransferase 1 (Q10468; physiological direction left-to-right; experimental; PMID:7980468)
- Homo sapiens (Human): B4GALNT1, Beta-1,4 N-acetylgalactosaminyltransferase 1 (Q00973; physiological direction left-to-right; by similarity)
- Mus musculus (Mouse): B4galnt1, Beta-1,4 N-acetylgalactosaminyltransferase 1 (Q09200; physiological direction left-to-right; by similarity)

Literature: PMID:7980468

These participants make up RHEA:43276: a ganglioside GD1a + UDP-N-acetyl-alpha-D-galactosamine = a ganglioside GalNAc-GD1a + UDP + H(+)
General form of 1 reaction(s):
- a ganglioside GD1a (d18:1(4E)) + UDP-N-acetyl-alpha-D-galactosamine = a ganglioside GalNAc-GD1a (d18:1(4E)) + UDP + H(+) (RHEA:77687)
